Organism: Homo sapiens

Regulation collected from pathway and interaction resources:
PLK1 (Serine/threonine-protein kinase PLK1) acts on [this gene product] [HPRD, PhosphoPoint, SPIKE; PMID 16169070]
Binding partners, no direction known: DYNLL1 [HPRD, SPIKE; PMID 16169070]; FSCN1 [HPRD, SPIKE; PMID 16169070]; MYL6 [HPRD, SPIKE; PMID 16169070]; RFK [HPRD, SPIKE; PMID 16169070]; SLC16A8 [HPRD, SPIKE; PMID 16169070]; TCEA2 [HPRD, SPIKE; PMID 16169070]

Intercellular roles and location: intracellular

Target: DNAJB9
Identifier: Q9UBS3
Protein name: DnaJ homolog subfamily B member 9